An enzyme

## Reaction
  a primary alcohol + 2 ferricytochrome c = an aldehyde + 2 ferrocytochrome c + 2 H+

## Reactions in KEGG
  2-Propyn-1-ol + 2 Ferricytochrome c <=> 2-Propynal + 2 Ferrocytochrome c + 2 H+ (R05062)
  Ethanol + 2 Ferricytochrome c <=> 2 Ferrocytochrome c + Acetaldehyde + 2 H+ (R05198)
  2-Chloroethanol + 2 Ferricytochrome c <=> Chloroacetaldehyde + 2 Ferrocytochrome c + 2 H+ (R05285)

## Substrates
  primary alcohol; ferricytochrome c

## Products
  aldehyde; ferrocytochrome c; H+

## Pathways
  Glycolysis / Gluconeogenesis (map00010)
  Pyruvate metabolism (map00620)
  Chloroalkane and chloroalkene degradation (map00625)
  Metabolic pathways (map01100)
  Biosynthesis of secondary metabolites (map01110)
  Microbial metabolism in diverse environments (map01120)

The enzyme described above: alcohol dehydrogenase (cytochrome c)
EC 1.1.2.8
Class: Oxidoreductases > Acting on the CH-OH group of donors > With a cytochrome as acceptor
Systematic name: alcohol:cytochrome c oxidoreductase
Also called: type I quinoprotein alcohol dehydrogenase; quinoprotein ethanol dehydrogenase

## Comment
  A periplasmic PQQ-containing quinoprotein. Occurs in Pseudomonas and Rhodopseudomonas. The enzyme from Pseudomonas aeruginosa uses a specific inducible cytochrome c550 as electron acceptor. Acts on a wide range of primary and secondary alcohols, but not methanol. It has a homodimeric structure [contrasting with the heterotetrameric structure of EC 1.1.2.7, methanol dehydrogenase (cytochrome c)]. It is routinely assayed with phenazine methosulfate as electron acceptor. Activity is stimulated by ammonia or amines. Like all other quinoprotein alcohol dehydrogenases it has an 8-bladed 'propeller' structure, a calcium ion bound to the PQQ in the active site and an unusual disulfide ring structure in close proximity to the PQQ.

## Orthologs
  alcohol dehydrogenase (cytochrome c) (exaA, K00114)

## History
  EC 1.1.2.8 created 1972 as EC 1.1.99.8, modified 1982, part transferred 2010 to EC 1.1.2.8

## References
  Rupp M and Gorisch H. Purification, crystallisation and characterization of quinoprotein ethanol dehydrogenase from Pseudomonas aeruginosa. Biol Chem Hoppe Seyler 369:431-9 (1988) PMID:3144289
  Toyama H et al. Three distinct quinoprotein alcohol dehydrogenases are expressed when Pseudomonas putida is grown on different alcohols. J Bacteriol 177:2442-50 (1995) PMID:7730276
  Schobert M and Gorisch H. Cytochrome c550 is an essential component of the quinoprotein ethanol oxidation system in Pseudomonas aeruginosa: cloning and sequencing of the genes encoding cytochrome c550 and an adjacent acetaldehyde dehydrogenase. Microbiology 145 ( Pt 2):471-81 (1999) PMID:10075429
  Keitel T et al. X-ray structure of the quinoprotein ethanol dehydrogenase from Pseudomonas aeruginosa: basis of substrate specificity. J Mol Biol 297:961-74 (2000) PMID:10736230
  Kay CW et al. Characterisation of the PQQ cofactor radical in quinoprotein ethanol dehydrogenase of Pseudomonas aeruginosa by electron paramagnetic resonance spectroscopy. FEBS Lett 564:69-72 (2004) PMID:15094044
  Mennenga B et al. Quinoprotein ethanol dehydrogenase from Pseudomonas aeruginosa: the unusual disulfide ring formed by adjacent cysteine residues is essential for efficient electron transfer to cytochrome c550. Arch Microbiol 191:361-7 (2009) PMID:19224199
